ATL3: innate immunity interactions
Curated in InnateDB. Organism: Homo sapiens.

- RNF2 interacts with ATL3 (physical association). anti bait coimmunoprecipitation, epithelial cell, prostate gland, PMID 24457600; affinity chromatography technology, PMID 24457600